EC 2.7.3.3: arginine kinase (BRENDA) (part 1 of 11)
Reaction: ATP + L-arginine = ADP + Nomega-phospho-L-arginine
Class: Transferases > Transferring phosphorus-containing groups > Phosphotransferases with a nitrogenous group as acceptor
Synonyms: adenosine 5'-triphosphate-arginine phosphotransferase, adenosine 5'-triphosphate: L-arginine phosphotransferase, AK, AK-1, AK1, AK2, AK: L-arginine phosphotransferase, arginine kinase 1, arginine kinase 2, arginine kinase-1, arginine phosphokinase, ArgK, ARGK-2, ark, ATP: arginine N-phosphotransferase, ATP: arginine phosphotransferase, ATP: L-arginine phosphototransferase, ATP: L-arginine phosphotransferase, ATP:arginine N-phosphotransferase, ATP:arginine phosphotransferase, ATP:L-arginine N-phosphotransferase, ATP:L-arginine omega-N-phosphotransferase, ATP:L-arginine phosphotransferase, ESAK, F32B5.1, F44G3.2, F46H5.3, kinase, arginine (phosphorylating), McsB, MXAN2252 protein, Tb09.160.4560, Tb927.9.6170, TbAK2, TbAK3, TcAK, W10C8.5, ZC434.8
KEGG pathways: Arginine and proline metabolism

Protein:
- Penaeus japonicus, Portunus trituberculatus, Paracentrotus lividus, Sthenoteuthis oualaniensis, Manduca sexta, Homarus gammarus, Apis mellifera, Drosophila ambigua, Drosophila bifasciata, Drosophila hydei, Drosophila melanogaster, Drosophila simulans, Drosophila subobscura, Drosophila tristis, Zaprionus vittiger, Pecten maximus, Molpadia arenicola, Phormia regina, Musca domestica, Homarus americanus, Heliocidaris crassispina, Hemicentrotus pulcherrimus, Pseudocentrotus depressus, Sabella pavonina, Corbicula japonica, Trypanosoma brucei, Trypanosoma cruzi, Limulus polyphemus, Penaeus aztecus, Steinernema carpocapsae, Plodia interpunctella, Solen strictus, Apostichopus japonicus, Anthopleura japonica, Periplaneta americana, Penaeus chinensis, Pleocyemata sp., Crassostrea sp., Locusta migratoria manilensis, Toxocara canis, Strongylocentrotus purpuratus, Desulfotalea psychrophila, Locusta migratoria, Bacillus subtilis, Phytomonas sp., Phytomonas sp. Jma, Amphioctopus fangsiao, Sabellastarte spectabilis, Abyssogena kaikoi, Ascaris lumbricoides, Toxocara vitulorum, Myzostoma cirriferum, Amphibalanus amphitrite, Euphausia superba, Mizuhopecten yessoensis, Helicoverpa armigera, Spodoptera exigua, Corallium rubrum, Paramecium tetraurelia [Livera 1989, Ratto 1988, Storey 1977, Rosenthal 1977, Regnouf 1974, Cheung 1973, Wallimann 1973, Landon 1972, Virden 1965, Reddy 1991, Seals 1988, Baker 1976, Rockstein 1972, Blethen 1967, Fujimaki 1978, Robin 1975, Robin 1971, Suzuki 2003, Pereira 2002, Zhou 1997, France 1997, Strong 1995, Platzer 1999, Binder 2001, Suzuki 2002]
- further papers [Strong 1996, Guo 2003, Chamberlin 1997, Suzuki 1997, Alonso 2001, Brown 2004a, Brown 2004b, Pan 2004, Gattis 2004, Guo 2004, Fujimoto 2005, Feng 2005, Pereira 2003, Uda 2004, Sookrung 2006, Miranda 2006, Liu 2006, Tang 2006, Xia 2007, Zhu 2007, Li 2006, Sawada 2008, Held 2007b, Andrews 2008, Wu 2008a]
- further papers [Qin 2007, Liu 2008, Wu 2008b, Wu 2009, Fuhrmann 2009, Wu 2011, Canepa 2011, Tada 2010, Wu 2012, Shen 2012, Uda 2010, Suzuki 2012, Kulathunga 2012, Yano 2016, Zhang 2013, Zhang 2016, Fang 2014, Yang 2020, Sakthivel 2019, Adeyemi 2020, Matsuo 2017, Yano 2018]
- Argentine red shrimp; Pleoticus muelleri [Ortea 2009]
- Banana prawn; Penaeus merguiensis [Ortea 2009]
- Chinese shrimp; Penaeus chinensis [Sheng 2009]
- Greasyback shrimp; Metapenaeus ensis [Liu 2011]
- Indian white prawn; Penaeus indicus [Ortea 2009]
- Northern shrimp; Pandalus borealis [Ortea 2009]
- Pacific white shrimp; Penaeus vannamei [Ortea 2009]
- Southern pink shrimp; Penaeus notialis [Ortea 2009]
- atlantic horseshoe crab; Limulus polyphemus [Pruett 2003]
- cat flea; Ctenocephalides felis [Werr 2009]
- gene YH65_02995; Sulfurovum lithotrophicum [Suzuki 2013]
- giant tiger prawn; Penaeus monodon [Ortea 2009]
- mud crab; Scylla serrata [Shen 2011]
- sea cucumber; Apostichopus japonicus, Isostychopus badonotus [Zhang 2006a, Held 2007a, Zhang 2006b]
- sea urchin; Strongylocentrotus purpuratus [Held 2007a]
- A0A0A7CK57; Daphnia magna [Rao 2020]
- A0A286R7K5; Polybetes pythagoricus [Laino 2017]
- A0A2Z6E1E6; Corallium japonicum [Matsuo 2017]
- A0A3G5HLZ2; Frankliniella occidentalis [Dong 2019]
- A0A6G6C3U2; Macrobrachium nipponense [Huang 2020]
- A7YVI5; Toxocara canis [Wickramasinghe 2007]
- AK (A4F2K7); Cissites cephalotes [Tanaka 2007]
- AK (A6M9J4); Locusta migratoria manilensis [Wu 2007a, Wu 2007b, Li 2013, Wu 2014]
- AK (A6XH11); Aphrocallistes beatrix [Conejo 2008]
- AK (A6XH14); Clathria prolifera [Conejo 2008]
- AK (A6XH17); Suberites ficus [Conejo 2008]
- AK (B3TNC8) (fragment); Leptuca pugilator [Mahon 2008]
- AK (B3TNC9) (fragment); Minuca minax [Mahon 2008]
- AK (B3TND0) (fragment); Minuca longisignalis [Mahon 2008]
- AK (B3TND1) (fragment); Sesarma reticulatum [Mahon 2008]
- AK (B3TND2) (fragment); Scyra acutifrons [Mahon 2008]
- AK (B3TND3) (fragment); Pugettia producta [Mahon 2008]
- AK (B3TND4) (fragment); Portunus sp., Portunus sp. 1 BCM-2008 [Mahon 2008]
- AK (B3TND5) (fragment); Pitho lherminieri [Mahon 2008]
- AK (B3TND6) (fragment); Panopeus obesus [Mahon 2008]
- AK (B3TND7) (fragment); Pachygrapsus crassipes [Mahon 2008]
- AK (B3TND8) (fragment); Pachygrapsus gracilis [Mahon 2008]
- AK (B3TND9) (fragment); Mithraculus forceps [Mahon 2008]
- AK (B3TNE0) (fragment); Mithraculus sculptus [Mahon 2008]
- AK (B3TNE1) (fragment); Microphrys bicornutus [Mahon 2008]
- AK (B3TNE2) (fragment); Menippe mercenaria [Mahon 2008]
- AK (B3TNE3) (fragment); Menippe adina [Mahon 2008]
- AK (B3TNE4) (fragment); Loxorhynchus crispatus [Mahon 2008]
- AK (B3TNE5) (fragment); Lepidophthalmus louisianensis [Mahon 2008]
- AK (B3TNE6) (fragment); Hemigrapsus oregonensis [Mahon 2008]
- AK (B3TNE7) (fragment); Fabia subquadrata [Mahon 2008]
- AK (B3TNE8) (fragment); Eurytium limosum [Mahon 2008]
- AK (B3TNE9) (fragment); Eurypanopeus abbreviatus [Mahon 2008]
- AK (B3TNF0) (fragment); Eriphia gonagra [Mahon 2008]
- AK (B3TNF1), Q9U9J4 (AK (B3TNF1): fragment); Carcinus maenas [Mahon 2008]
- AK (B3TNF2) (fragment); Metacarcinus magister [Mahon 2008]
- AK (B3TNF3) (fragment); Cancer jordani [Mahon 2008]
- AK (B3TNF4) (fragment); Cancer irroratus [Mahon 2008]
- AK (B3TNF5) (fragment); Cancer antennarius [Mahon 2008]
- AK (B3TNF6) (fragment); Callinectes sapidus [Mahon 2008]
- AK (B3TNF7) (fragment); Armases cinereum [Mahon 2008]
- AK (B3TNF8) (fragment); Arenaeus cribrarius [Mahon 2008]
- AK (B3TNF9) (fragment); Aratus pisonii [Mahon 2008]
- AK (B3TNG0) (fragment); Oedignathus inermis [Mahon 2008]
- AK (B3TNG1) (fragment); Cancer productus [Mahon 2008]
- ak (H9BZ68) (Australian sheep blowfly); Lucilia cuprina [Ilg 2012]
- AK (K0DDQ9) (gene TcAK); Teladorsagia circumcincta [Umair 2013]
- AK (K0DG62) (gene HcAK); Haemonchus contortus [Umair 2013]
- AK (Q2F5T5) (lines NB, 306 and BC8); Bombyx mori [Kang 2011]
- AK (Q2F5T5) (silkworm); Bombyx mori [Liu 2009]
- AK (Q9NKV4); Sepioteuthis lessoniana [Suzuki 2000]
- AK (Q9NKV5); Octopus vulgaris [Suzuki 2000]
- AK (Q9NKV6); Nautilus pompilius [Suzuki 2000]
- AK1 (E2JE77); Macrobrachium rosenbergii [Arockiaraj 2011]
- AK1 (Q9U420) (gene AK1 = gene Tb927.9.6170); Trypanosoma brucei [Ooi 2015]
- AK1 (U3T1K4), AK2 (U3T2Y2) (AK1 (U3T1K4): isozyme AK1; AK2 (U3T2Y2): isozyme AK2); Tetrahymena pyriformis [Michibata 2014]
- ARGK (O61367) (three isoforms transcribed from a single gene: a, b, and c); Apis mellifera [Kucharski 1998]
- Argk1 (P48610); Drosophila melanogaster [Bozzato 2020]
- AUGUSTUS-3.0.2_14051 (D6WJX7); Tribolium castaneum [Zhang 2020]
- B0FRF9; Penaeus vannamei [Yao 2009]
- B0L6Z7; Monosiga brevicollis [Conejo 2008]
- B0L6Z8; Hartaetosiga gracilis [Conejo 2008]
- B0L6Z9; Monosiga ovata [Conejo 2008]
- B1PVZ9 (Greasyback shrimp); Metapenaeus ensis [Wang 2009]
- C0STY2, C0STY3 (C0STY2: isozyme AK1; C0STY3: isozyme AK2); Neocaridina denticulata [Suzuki 2014]
- CELE_F32B5.1;F32B5.1 (O01854), CELE_W10C8.5;W10C8.5 (O45011), argk-1 (O45518), F46H5.3 (Q10454), ZC434.8 (Q27535) (CELE_F32B5.1;F32B5.1 (O01854): gene argk-3 or F32B5.1; CELE_W10C8.5;W10C8.5 (O45011): gene argk-2 or W10C8.5; argk-1 (O45518): gene argk-1 or F44G3.2; F46H5.3 (Q10454): gene argk-4 or F46H5.3; ZC434.8 (Q27535): gene argk-5 or ZC434.8); Caenorhabditis elegans [Fraga 2015]
- D5FLG2; Ascaris suum [Nagataki 2012]
- F4YCW3; Aphis gossypii [Sakthivel 2019]
- H6VGI2; Procambarus clarkii [Chen 2013]
- MXAN_2252 (Q1DA50); Myxococcus xanthus, Myxococcus xanthus DK 1622 [Bragg 2012]
- O15992; Anthopleura japonica [Tada 2008]
- O96507; Trypanosoma cruzi [Pereira 2000, Fernandez 2007]
- P51541; Limulus polyphemus [Yousef 2002, Clark 2012, Wang 2013a]
- P51545; Penaeus japonicus [Abe 2007, Wang 2013b]
- Q004B5; Penaeus vannamei [Garcia-Orozco 2007, Lopez-Zavala 2013]
- Q4AEC4; Abyssogena kaikoi [Uda 2008]
- Q4AED1, Q4AED2; Sabellastarte spectabilis [Uda 2007]

References:
[Livera 1989] Livera, W.C.D.; Shimizu, C. Comparison and characterization of arginine kinases purified from the prawn Penaeus japonicus (Kurumaebi) and the swimming crab Portunus trituberculatus (1989), Agric. Biol. Chem., 53, 2377-2386.
[Ratto 1988] Ratto, A.; Christen, R. Purification and characterization of arginine kinase from sea-urchin eggs (1988), Eur. J. Biochem., 173, 667-674.
[Storey 1977] Storey, K.B. Purification and characterization of arginine kinase from the mantle muscle of the squid, Symplectoteuthis oualaniensis. Role of the phosphagen/phosphagen kinase system in a highly aerobic muscle (1977), Arch. Biochem. Biophys., 179, 518-526.
[Rosenthal 1977] Rosenthal, G.A.; Dahlman, D.L.; Robinson, G.W. L-Arginine kinase from tobacco hornworm, Manduca sexta (L.). Purification, properties, and interaction with L-canavanine (1977), J. Biol. Chem., 252, 3679-3683.
[Regnouf 1974] Regnouf, F.; Kassab, R.; Fattoum, A. Primary structure of lobster-muscle arginine kinase. Isolation and characterization of the fragments produced by cyanogen-bromide cleavage (1974), Eur. J. Biochem., 44, 67-79.
[Cheung 1973] Cheung, A.C. Kinetic properties of arginine phosphokinase from honeybees, Apis mellifera L. (Hymenoptera, Apidae) (1973), Arch. Biochem. Biophys., 154, 28-39.
[Wallimann 1973] Wallimann, T.; Eppenberger, H.M. Properties of arginine kinase from Drosophila melanogaster (1973), Eur. J. Biochem., 38, 180-184.
[Landon 1972] Landon, M.F.; Oriol, C. Hydrodynamic properties of lobster arginine kinase (1972), Biochim. Biophys. Acta, 278, 227-232.
[Virden 1965] Virden, R.; Watts, D.C.; Baldwin, E. Adenosine 5‘-triphosphate-arginine phosphotransferase from Lobster muscle: purification and properties (1965), Biochem. J., 94, 536-544.
[Reddy 1991] Reddy, S.R.; Roustan, C.; Benyamin, Y Purification and properties of two molecular forms of arginine kinase from the adductor muscle of the scallop, Pecten maximus (1991), Comp. Biochem. Physiol. B, 99, 387-394.
[Seals 1988] Seals, J.D.; Grossman, S.H. Purification and characterization of arginine kinase from the sea cucumber caudina arenicola (1988), Comp. Biochem. Physiol. B, 89, 701-707.
[Baker 1976] Baker, G.T. Purification and some properties of arginine phosphokinase from the blow fly, Phormia regina (1976), Insect Biochem., 6, 449-456.
[Rockstein 1972] Rockstein, M.; Kumar, S.S. Arginine kinase from the housefly, Musca domestica. Purification and properties (1972), Insect Biochem., 2, 344-352.
[Blethen 1967] Blethen, S.L.; Kaplan, N.O. Purification of arginine kinase from lobster and a study of some factors affecting its reactivation (1967), Biochemistry, 6, 1413-1420.
[Fujimaki 1978] Fujimaki, H.; Yanagisawa, T. Changes in activities of creatine kinase, arginine kinase and their multienzyme forms during embryonic and larval development of sea urchins (1978), Dev. Growth Differ., 20, 125-131.
[Robin 1975] Robin, Y.; Guillou, A.; Thoai, N.V. Unspecific arginine kinase of molecular weight 150 000. Amino acid composition, subunit structure and number of substrate binding sites (1975), Eur. J. Biochem., 52, 531-537.
[Robin 1971] Robin, Y.; Klotz, C.; van Thoai, N. Unspecific arginine kinase of molecular weight 150000 (1971), Eur. J. Biochem., 21, 170-178.
[Suzuki 2003] Suzuki, T.; Tomoyuki, T.; Uda, K. Kinetic properties and structural characteristics of an unusual two-domain arginine kinase of the clam Corbicula japonica (2003), FEBS Lett., 533, 95-98.
[Pereira 2002] Pereira, C.A.; Alonso, G.D.; Torres, H.N.; Flawia, M.M. Arginine kinase: a common feature for management of energy reserves in African and American flagellated trypanosomatids (2002), J. Eukaryot. Microbiol., 49, 82-85.
[Zhou 1997] Zhou, G.; Parthasarathy, G.; Somasundaram, T.; Ables, A.; Roy, L.; Strong, S.J.; Ellington, W.R.; Chapman, M.S. Expression, purification from inclusion bodies, and crystal characterization of a transition state analog complex of arginine kinase: a model for studying phosphagen kinases (1997), Protein Sci., 6, 444-449.
[France 1997] France, R.M.; Sellers, D.S.; Grossman, S.H. Purification, characterization, and hydrodynamic properties of arginine kinase from gulf shrimp (Penaeus aztecus) (1997), Arch. Biochem. Biophys., 345, 73-78.
[Strong 1995] Strong, S.J.; Ellington, W.R. Isolation and sequence analysis of the gene for arginine kinase from the chelicerate arthropod, Limulus polyphemus: insights into catalytically important residues (1995), Biochim. Biophys. Acta, 1246, 197-200.
[Platzer 1999] Platzer, E.G.; Wang, W.; Thompson, S.N.; Borchardt, D.B. Arginine kinase and phosphoarginine, a functional phosphagen, in the rhabditoid nematode Steinernema carpocapsae (1999), J. Parasitol., 85, 603-607.
[Binder 2001] Binder, M.; Mahler, V.; Hayek, B.; Sperr, W.R.; Scholler, M.; Prozell, S.; Wiedermann, G.; Valent, P.; Valenta, R.; Duchene, M. Molecular and immunological characterization of arginine kinase from the Indianmeal moth, Plodia interpunctella, a novel cross-reactive invertebrate pan-allergen (2001), J. Immunol., 167, 5470-5477.
[Kucharski 1998] Kucharski, R.; Maleszka, R. Arginine kinase is highly expressed in the compound eye of the honey bee, Apis mellifera (1998), Gene, 211, 343-349.
[Suzuki 2002] Suzuki, T.; Sugimura, N.; Taniguchi, T.; Unemi, Y.; Murata, T.; Hayashida, M.; Yokouchi, K.; Uda, K.; Furukohri, T. Two-domain arginine kinases from the clams Solen strictus and Corbicula japonica: exceptional amino acid replacement of the functionally important D62 by G (2002), Int. J. Biochem. Cell Biol., 34, 1221-1229.
[Strong 1996] Strong, S.J.; Ellington, W.R. Expression of horseshoe crab arginine kinase in Escherichia coli and site-directed mutations of the reactive cysteine peptide (1996), Comp. Biochem. Physiol. B, 113, 809-816.
[Guo 2003] Guo, S.Y.; Guo, Z.; Guo, Q.; Chen, B.Y.; Wang, X.C. Expression, purification, and characterization of arginine kinase from the sea cucumber Stichopus japonicus (2003), Protein Expr. Purif., 29, 230-234.
[Chamberlin 1997] Chamberlin, M.E. Mitochondrial arginine kinase in the midgut of the tobacco hornworm (Manduca sexta) (1997), J. Exp. Biol., 200, 2789-2796.
[Yousef 2002] Yousef, M.S.; Fabiola, F.; Gattis, J.L.; Somasundaram, T.; Chapman, M.S. Refinement of the arginine kinase transition-state analogue complex at 1.2 A resolution: mechanistic insights (2002), Acta Crystallogr. Sect. D, 58, 2009-2017.
[Suzuki 2000] Suzuki, T.; Fukuta, H.; Nagato, H.; Umekawa, M. Arginine kinase from Nautilus pompilius, a living fossil. Site-directed mutagenesis studies on the role of amino acid residues in the Guanidino specificity region (2000), J. Biol. Chem., 275, 23884-23890.
[Pereira 2000] Pereira, C.A.; Alonso, G.D.; Paveto, M.C.; Iribarren, A.; Cabanas, M.L.; Torres, H.N.; Flawia, M.M. Trypanosoma cruzi arginine kinase characterization and cloning. A novel energetic pathway in protozoan parasites (2000), J. Biol. Chem., 275, 1495-1501.
[Suzuki 1997] Suzuki, T.; Kawasaki, Y.; Furukohri, T. Evolution of phosphagen kinase. Isolation, characterization and cDNA-derived amino acid sequence of two-domain arginine kinase from the sea anemone Anthopleura japonicus (1997), Biochem. J., 328, 301-306.
[Alonso 2001] Alonso, G.D.; Pereira, C.A.; Remedi, M.S.; Paveto, M.C.; Cochella, L.; Ivaldi, M.S.; Gerez de Burgos, N.M.; Torres, H.N.; Flawia, M.M. Arginine kinase of the flagellated protozoan Trypanosoma cruzi. Regulation of its expression and catalytic activity (2001), FEBS Lett., 498, 22-25.
[Brown 2004a] Brown, A.E.; France, R.M.; Grossman, S.H. Purification and characterization of arginine kinase from the American cockroach (Periplaneta americana) (2004), Arch. Insect Biochem. Physiol., 56, 51-60.
[Brown 2004b] Brown, A.E.; Grossman, S.H. The mechanism and modes of inhibition of arginine kinase from the cockroach (Periplaneta americana) (2004), Arch. Insect Biochem. Physiol., 57, 166-177.
[Pan 2004] Pan, J.C.; Yu, Z.H.; Hui, E.F.; Zhou, H.M. Conformational change and inactivation of arginine kinase from shrimp Feneropenaeus chinensis in oxidized dithiothreitol solutions (2004), Biochem. Cell Biol., 82, 361-367.
[Gattis 2004] Gattis, J.L.; Ruben, E.; Fenley, M.O.; Ellington, W.R.; Chapman, M.S. The active site cysteine of arginine kinase: structural and functional analysis of partially active mutants (2004), Biochemistry, 43, 8680-8689.
[Guo 2004] Guo, Q.; Zhao, F.; Guo, S.Y.; Wang, X. The tryptophane residues of dimeric arginine kinase: roles of Trp-208 and Trp-218 in active site and conformation stability (2004), Biochimie, 86, 379-386.
[Fujimoto 2005] Fujimoto, N.; Tanaka, K.; Suzuki, T. Amino acid residues 62 and 193 play the key role in regulating the synergism of substrate binding in oyster arginine kinase (2005), FEBS Lett., 579, 1688-1692.
[Feng 2005] Feng, Z.; Qin, G.; Xicheng, W. The kinetic study of arginine kinase from the sea cucumber Stichopus japonicus with 5,5'-dithiobis-(2-nitrobenzoic acid) (2005), Int. J. Biol. Macromol., 36, 184-190.
[Pruett 2003] Pruett, P.S.; Azzi, A.; Clark, S.A.; Yousef, M.S.; Gattis, J.L.; Somasundaram, T.; Ellington, W.R.; Chapman, M.S. The putative catalytic bases have, at most, an accessory role in the mechanism of arginine kinase (2003), J. Biol. Chem., 278, 26952-26957.
[Pereira 2003] Pereira, C.A.; Alonso, G.D.; Ivaldi, S.; Bouvier, L.A.; Torres, H.N.; Flawia, M.M. Screening of substrate analogs as potential enzyme inhibitors for the arginine kinase of Trypanosoma cruzi (2003), J. Eukaryot. Microbiol., 50, 132-134.
[Uda 2004] Uda, K.; Suzuki, T. Role of amino acid residues on the GS region of Stichopus arginine kinase and Danio creatine kinase (2004), Protein J., 23, 53-64.
[Zhang 2006a] Zhang, J.W.; Guo, Q.; Zhao, T.J.; Liu, T.T.; Wang, X.C. Two fused proteins combining Stichopus japonicus arginine kinase and rabbit muscle creatine kinase (2006), Biochemistry (Moscow), 71, 983-988.
[Wu 2007a] Wu, Q.Y.; Li, F.; Zhu, W.J.; Wang, X.Y. Cloning, expression, purification, and characterization of arginine kinase from Locusta migratoria manilensis (2007), Comp. Biochem. Physiol. B Biochem. Mol. Biol., 148, 355-362.
[Held 2007a] Held, B.C.; Wright-Weber, B.; Grossman, S.H. Kinetic analysis of two purified forms of arginine kinase: absence of cooperativity in substrate binding of dimeric phosphagen kinase (2007), Comp. Biochem. Physiol. B Biochem. Mol. Biol., 148, 6-13.
[Sookrung 2006] Sookrung, N.; Chaicumpa, W.; Tungtrongchitr, A.; Vichyanond, P.; Bunnag, C.; Ramasoota, P.; Tongtawe, P.; Sakolvaree, Y.; Tapchaisri, P. Periplaneta americana arginine kinase as a major cockroach allergen among Thai patients with major cockroach allergies (2006), Environ. Health Perspect., 114, 875-880.
[Miranda 2006] Miranda, M.R.; Canepa, G.E.; Bouvier, L.A.; Pereira, C.A. Trypanosoma cruzi: Oxidative stress induces arginine kinase expression (2006), Exp. Parasitol., 114, 341-344.
[Wickramasinghe 2007] Wickramasinghe, S.; Uda, K.; Nagataki, M.; Yatawara, L.; Rajapakse, R.P.; Watanabe, Y.; Suzuki, T.; Agatsuma, T. Toxocara canis: molecular cloning, characterization, expression and comparison of the kinetics of cDNA-derived arginine kinase (2007), Exp. Parasitol., 117, 124-132.
[Tanaka 2007] Tanaka, K.; Ichinari, S.; Iwanami, K.; Yoshimatsu, S.; Suzuki, T. Arginine kinase from the beetle Cissites cephalotes (Olivier). Molecular cloning, phylogenetic analysis and enzymatic properties (2007), Insect Biochem. Mol. Biol., 37, 338-345.
[Garcia-Orozco 2007] Garcia-Orozco, K.D.; Aispuro-Hernandez, E.; Yepiz-Plascencia, G.; Calderon-de-la-Barca, A.M.; Sotelo-Mundo, R.R. Molecular characterization of arginine kinase, an allergen from the shrimp Litopenaeus vannamei (2007), Int. Arch. Allergy Immunol., 144, 23-28.
[Zhang 2006b] Zhang, J.W.; Zhao, T.J.; Wang, S.L.; Guo, Q.; Liu, T.T.; Zhao, F.; Wang, X.C. The roles of C-terminal loop residues of dimeric arginine kinase from sea cucumber Stichopus japonicus in catalysis, specificity and structure (2006), Int. J. Biol. Macromol., 38, 203-210.
[Liu 2006] Liu, W.Q.; Rao, X.M.; Yu, Z.H. Alkaline unfolding and salt-induced folding of arginine kinase from shrimp Feneropenaeus chinensis under high pH conditions (2006), Int. J. Biol. Macromol., 38, 211-215.
[Tang 2006] Tang, H.M.; Yang, Y.Y.; Zhang, S.F. Effects of aspartic acid and potassium chloride on arginine kinase from shrimp (2006), Int. J. Biol. Macromol., 40, 15-21.
[Xia 2007] Xia, Y.; Park, Y.D.; Mu, H.; Zhou, H.M.; Wang, X.Y.; Meng, F.G. The protective effects of osmolytes on arginine kinase unfolding and aggregation (2007), Int. J. Biol. Macromol., 40, 437-443.
[Zhu 2007] Zhu, W.J.; Li, M.; Wang, X.Y. Chemical modification studies on arginine kinase: Essential cysteine and arginine residues at the active site (2007), Int. J. Biol. Macromol., 41, 564-571.
[Uda 2007] Uda, K.; Suzuki, T. A novel arginine kinase with substrate specificity towards D-arginine (2007), Protein J., 26, 281-291.
[Li 2006] Li, M.; Wang, X.Y.; Bai, J.G. Purification and characterization of arginine kinase from locust (2006), Protein Pept. Lett., 13, 405-410.
[Fernandez 2007] Fernandez, P.; Haouz, A.; Pereira, C.A.; Aguilar, C.; Alzari, P.M. The crystal structure of Trypanosoma cruzi arginine kinase (2007), Proteins Struct. Funct. Bioinform., 69, 209-212.
[Sawada 2008] Sawada, N.; Salomone, S.; Kim, H.H.; Kwiatkowski, D.J.; Liao, J.K. Regulation of endothelial nitric oxide synthase and postnatal angiogenesis by Rac1 (2008), Circ. Res., 103, 360-368.
[Abe 2007] Abe, H.; Hirai, S.; Okada, S. Metabolic responses and arginine kinase expression under hypoxic stress of the kuruma prawn Marsupenaeus japonicus (2007), Comp. Biochem. Physiol. A, 146A, 40-46.
[Wu 2007b] Wu, Q.; Li, F.; Zhu, W.; Wang, X. Cloning, expression, purification, and characterization of arginine kinase from Locusta migratoria manilensis (2007), Comp. Biochem. Physiol. B, 148B, 355-362.
[Held 2007b] Held, B.C.; Wright-Weber, B.; Grossman, S.H. Kinetic analysis of two purified forms of arginine kinase: Absence of cooperativity in substrate binding of dimeric phosphagen kinase (2007), Comp. Biochem. Physiol. B, 148B, 6-13.
[Andrews 2008] Andrews, L.D.; Graham, J.; Snider, M.J.; Fraga, D. Characterization of a novel bacterial arginine kinase from Desulfotalea psychrophila (2008), Comp. Biochem. Physiol. B, 150, 312-319.
[Uda 2008] Uda, K.; Yamamoto, K.; Iwasaki, N.; Iwai, M.; Fujikura, K.; Ellington, W.R.; Suzuki, T. Two-domain arginine kinase from the deep-sea clam Calyptogena kaikoi - evidence of two active domains (2008), Comp. Biochem. Physiol. B, 151, 176-182.
[Wu 2008a] Wu, Q.Y.; Li, F.; Wang, X.Y. Evidence that amino-acid residues are responsible for substrate synergism of locust arginine kinase (2008), Insect Biochem. Mol. Biol., 38, 59-65.
[Qin 2007] Qin, G.; Jianwei, Z.; Taotao, L.; Xicheng, W. Intermediates in the refolding of urea-denatured dimeric arginine kinase from Stichopus japonicus (2007), Int. J. Biol. Macromol., 41, 521-528.
[Tada 2008] Tada, H.; Nishimura, Y.; Suzuki, T. Cooperativity in the two-domain arginine kinase from the sea anemone Anthopleura japonicus (2008), Int. J. Biol. Macromol., 42, 46-51.
[Liu 2008] Liu, T.T.; Wang, X.C. Effects of N-terminal deletion mutation on arginine kinase from the sea cucumber Stichopus japonicus (2008), Int. J. Biol. Macromol., 42, 68-74.
[Wu 2008b] Wu, Q.Y.; Li, F.; Wang, X.Y. Evidence that the amino acid residue P272 of arginine kinase is involved in its activity, structure and stability (2008), Int. J. Biol. Macromol., 43, 367-372.
[Conejo 2008] Conejo, M.; Bertin, M.; Pomponi, S.A.; Ellington, W.R. The early evolution of the phosphagen kinases - insights from choanoflagellate and poriferan arginine kinases (2008), J. Mol. Evol., 66, 11-20.
[Mahon 2008] Mahon, B.C.; Neigel, J.E. Utility of arginine kinase for resolution of phylogenetic relationships among Brachyuran genera and families (2008), Mol. Phylogenet. Evol., 48, 718-727.
[Wang 2009] Wang, J.S.; Zheng, Z.L.; Lei, J.; Pan, J.C.; Zou, G.L. Cloning, expression, characterization and phylogenetic analysis of arginine kinase from greasyback shrimp (Metapenaeus ensis) (2009), Comp. Biochem. Physiol. B, 153, 268-274.
[Yao 2009] Yao, C.L.; Ji, P.F.; Kong, P.; Wang, Z.Y.; Xiang, J.H. Arginine kinase from Litopenaeus vannamei: cloning, expression and catalytic properties (2009), Fish Shellfish Immunol., 26, 553-558.
[Werr 2009] Werr, M.; Cramer, J.; Ilg, T. Identification and characterization of two arginine kinases from the parasitic insect Ctenocephalides felis (2009), Insect Biochem. Mol. Biol., 39, 634-645.
[Liu 2009] Liu, Z.; Xia, L.; Wu, Y.; Xia, Q.; Chen, J.; Roux, K.H. Identification and characterization of an arginine kinase as a major allergen from silkworm (Bombyx mori) larvae (2009), Int. Arch. Allergy Immunol., 150, 8-14.
[Wu 2009] Wu, X.Q.; Zhu, W.J.; Lue, Z.R.; Xia, Y.; Yang, J.M.; Zou, F.; Wang, X.Y. The effect of rutin on arginine kinase: inhibition kinetics and thermodynamics merging with docking simulation (2009), Int. J. Biol. Macromol., 44, 149-155.
[Sheng 2009] Sheng, Q.; Lu, Z.R.; Mu, H.; Zou, H.C.; Zou, F.; Yao, S.J. The effect of Ag+ on arginine kinase: inhibition kinetics (2009), J. Biomol. Struct. Dyn., 27, 59-64.
[Ortea 2009] Ortea, I.; Canas, B.; Gallardo, J.M. Mass spectrometry characterization of species-specific peptides from arginine kinase for the identification of commercially relevant shrimp species (2009), J. Proteome Res., 8, 5356-5362.
[Fuhrmann 2009] Fuhrmann, J.; Schmidt, A.; Spiess, S.; Lehner, A.; Turgay, K.; Mechtler, K.; Charpentier, E.; Clausen, T. McsB is a protein arginine kinase that phosphorylates and inhibits the heat-shock regulator CtsR (2009), Science, 324, 1323-1327.
[Wu 2011] Wu, Q.Y.; Li, F.; Wang, X.Y.; Chen, Z.J. Impact of inter-subunit interactions on the dimeric arginine kinase activity and structural stability (2011), Arch. Biochem. Biophys., 512, 61-68.
[Clark 2012] Clark, S.A.; Davulcu, O.; Chapman, M.S. Crystal structures of arginine kinase in complex with ADP, nitrate, and various phosphagen analogs (2012), Biochem. Biophys. Res. Commun., 427, 212-217.
[Kang 2011] Kang, L.; Shi, H.; Liu, X.; Zhang, C.; Yao, Q.; Wang, Y.; Chang, C.; Shi, J.; Cao, J.; Kong, J.; Chen, K. Arginine kinase is highly expressed in a resistant strain of silkworm (Bombyx mori, Lepidoptera): Implication of its role in resistance to Bombyx mori nucleopolyhedrovirus (2011), Comp. Biochem. Physiol. B, 158, 230-234.
[Canepa 2011] Canepa, G.E.; Carrillo, C.; Miranda, M.R.; Saye, M.; Pereira, C.A. Arginine kinase in Phytomonas, a trypanosomatid parasite of plants (2011), Comp. Biochem. Physiol. B, 160, 40-43.
[Arockiaraj 2011] Arockiaraj, J.; Vanaraja, P.; Easwvaran, S.; Singh, A.; Alinejaid, T.; Othman, R.Y.; Bhassu, S. Gene profiling and characterization of arginine kinase-1 (MrAK-1) from freshwater giant prawn (Macrobrachium rosenbergii) (2011), Fish Shellfish Immunol., 31, 81-89.
[Tada 2010] Tada, H.; Suzuki, T. Cooperativity in the two-domain arginine kinase from the sea anemone Anthopleura japonicus. II. Evidence from site-directed mutagenesis studies (2010), Int. J. Biol. Macromol., 47, 250-254.
[Liu 2011] Liu, N.; Wang, J.S.; Wang, W.D.; Pan, J.C. The interaction between residues 62 and 193 play a key role in activity and structural stability of arginine kinase (2011), Int. J. Biol. Macromol., 49, 402-408.
[Wu 2012] Wu, Q.Y.; Li, F.; Wang, X.Y.; Xu, K.L. Evidence that the amino acid residue Ile121 is involved in arginine kinase activity and structural stability (2012), Int. J. Biol. Macromol., 51, 369-377.
[Li 2013] Li, F.; Wu, Q.Y.; Wang, X.Y. The amino acid residue L113 is involved in arginine kinase activity and structural stability (2013), Int. J. Biol. Macromol., 52, 198-205.
[Wang 2013a] Wang, W.D.; Wang, J.S.; Shi, Y.L.; Zhang, X.C.; Pan, J.C.; Zou, G.L. Mutation of residue arginine 330 of arginine kinase results in the generation of the oxidized form more susceptible (2013), Int. J. Biol. Macromol., 54, 238-243.
[Shen 2012] Shen, H.W.; Cao, M.J.; Cai, Q.F.; Ruan, M.M.; Mao, H.Y.; Su, W.J.; Liu, G.M. Purification, cloning, and immunological characterization of arginine kinase, a novel allergen of Octopus fangsiao (2012), J. Agric. Food Chem., 60, 2190-2199.
[Bragg 2012] Bragg, J.; Rajkovic, A.; Anderson, C.; Curtis, R.; Van Houten, J.; Begres, B.; Naples, C.; Snider, M.; Fraga, D.; Singer, M. Identification and characterization of a putative arginine kinase homolog from Myxococcus xanthus required for fruiting body formation and cell differentiation (2012), J. Bacteriol., 194, 2668-2676.
[Nagataki 2012] Nagataki, M.; Uda, K.; Jarilla, B.R.; Tokuhiro, S.; Wickramasinghe, S.; Suzuki, T.; Blair, D.; Agatsuma, T. Molecular and catalytic properties of an arginine kinase from the nematode Ascaris suum (2012), J. Helminthol., 86, 276-286.
[Uda 2010] Uda, K.; Matumoto, A.; Suzuki, T. Identification of the key amino acid residues in Sabellastarte arginine kinase for distinguishing chiral guanidino substrates (d- and l-arginine) (2010), J. Mol. Catal. B, 64, 75-80.
[Shen 2011] Shen, Y.; Cao, M.J.; Cai, Q.F.; Su, W.J.; Yu, H.L.; Ruan, W.W.; Liu, G.M. Purification, cloning, expression and immunological analysis of Scylla serrata arginine kinase, the crab allergen (2011), J. Sci. Food Agric., 91, 1326-1335.
[Suzuki 2012] Suzuki, T.; Yamamoto, K.; Tada, H.; Uda, K. Cold-adapted features of arginine kinase from the deep-sea clam Calyptogena kaikoi (2012), Mar. Biotechnol., 14, 294-303.
[Wang 2013b] Wang, J.; Yang, K.; Zhang, X. Characterization of the interaction between arginine kinase and siRNA (2013), Mar. Biotechnol., 15, 368-374.
[Kulathunga 2012] Kulathunga, D.G.; Wickramasinghe, S.; Rajapakse, R.P.; Yatawara, L.; Jayaweera, W.R.; Agatsuma, T. Immunolocalization of arginine kinase (AK) in Toxocara canis, Toxocara vitulorum, and Ascaris lumbricoides (2012), Parasitol. Res., 111, 663-671.
[Ilg 2012] Ilg, T.; Werr, M. Arginine kinase of the sheep blowfly Lucilia cuprina: Gene identification and characterization of the native and recombinant enzyme (2012), Pestic. Biochem. Physiol., 102, 115-123.
[Michibata 2014] Michibata, J.; Okazaki, N.; Motomura, S.; Uda, K.; Fujiwara, S.; Suzuki, T. Two arginine kinases of Tetrahymena pyriformis: characterization and localization (2014), Comp. Biochem. Physiol. B, 171, 34-41.
[Fraga 2015] Fraga, D.; Aryal, M.; Hall, J.E.; Rae, E.; Snider, M. Characterization of the arginine kinase isoforms in Caenorhabditis elegans (2015), Comp. Biochem. Physiol. B, 187, 85-101.
[Yano 2016] Yano, D.; Mimura, S.; Uda, K.; Suzuki, T. Arginine kinase from Myzostoma cirriferum, a basal member of annelids (2016), Comp. Biochem. Physiol. B, 198, 73-78.
[Umair 2013] Umair, S.; Knight, J.S.; Bland, R.J.; Simpson, H.V. Molecular and biochemical characterisation of arginine kinases in Haemonchus contortus and Teladorsagia circumcincta (2013), Exp. Parasitol., 134, 362-367.
[Zhang 2013] Zhang, X.C.; Wang, W.D.; Wang, J.S.; Pan, J.C. PPIase independent chaperone-like function of recombinant human cyclophilin A during arginine kinase refolding (2013), FEBS Lett., 587, 666-672.
[Chen 2013] Chen, H.L.; Mao, H.Y.; Cao, M.J.; Cai, Q.F.; Su, W.J.; Zhang, Y.X.; Liu, G.M. Purification, physicochemical and immunological characterization of arginine kinase, an allergen of crayfish (Procambarus clarkii) (2013), Food Chem. Toxicol., 62, 475-484.
[Suzuki 2013] Suzuki, T.; Soga, S.; Inoue, M.; Uda, K. Characterization and origin of bacterial arginine kinases (2013), Int. J. Biol. Macromol., 57, 273-277.
[Wu 2014] Wu, Q.Y.; Guo, H.Y.; Geng, H.L.; Ru, B.M.; Cao, J.; Chen, C.; Zeng, L.Y.; Wang, X.Y.; Li, F.; Xu, K.L. T273 plays an important role in the activity and structural stability of arginine kinase (2014), Int. J. Biol. Macromol., 63, 21-28.
[Suzuki 2014] Suzuki, T.; Kanou, Y. Two distinct arginine kinases in Neocaridina denticulate: psychrophilic and mesophilic enzymes (2014), Int. J. Biol. Macromol., 67, 433-438.
[Lopez-Zavala 2013] Lopez-Zavala, A.A.; Garcia-Orozco, K.D.; Carrasco-Miranda, J.S.; Sugich-Miranda, R.; Velazquez-Contreras, E.F.; Criscitiello, M.F.; Brieba, L.G.; Rudino-Pinera, E.; Sotelo-Mundo, R.R. Crystal structure of shrimp arginine kinase in binary complex with arginine-a molecular view of the phosphagen precursor binding to the enzyme (2013), J. Bioenerg. Biomembr., 45, 511-518.
[Zhang 2016] Zhang, G.; Yan, G.; Yang, X.; Wong, Y.; Sun, J.; Zhang, Y.; He, L.; Xu, Y.; Qian, P. Characterization of arginine kinase in the barnacle Amphibalanus amphitrite and its role in the larval settlement (2016), J. Exp. Zool. B, 326, 237-249.
[Ooi 2015] Ooi, C.P.; Rotureau, B.; Gribaldo, S.; Georgikou, C.; Julkowska, D.; Blisnick, T.; Perrot, S.; Subota, I.; Bastin, P. The flagellar arginine kinase in Trypanosoma brucei is important for infection in tsetse flies (2015), PLoS ONE, 10, e0133676.
[Fang 2014] Fang, N.; Lee, J.; Yin, S.; Wang, W.; Wang, Z.; Yang, J.; Qian, G.; Si, Y.; Park, Y. Effects of osmolytes on arginine kinase from Euphausia superba: A study on thermal denaturation and aggregation (2014), Process Biochem., 49, 936-947.
[Yang 2020] Yang, Z.; Huang, X.; Liao, H.; Zhang, Z.; Sun, F.; Kou, S.; Bao, Z. Structure and functional analysis reveal an important regulated role of arginine kinase in Patinopecten yessoensis under low pH stress (2020), Aquat. Toxicol., 222, 105452 .
[Zhang 2020] Zhang, N.; Jiang, H.; Meng, X.; Qian, K.; Liu, Y.; Song, Q.; Stanley, D.; Wu, J.; Park, Y.; Wang, J. Broad-complex transcription factor mediates opposing hormonal regulation of two phylogenetically distant arginine kinase genes in Tribolium castaneum (2020), Commun. Biol., 3, 631 .
[Dong 2019] Dong, F.; Zhang, N.; Xie, Z.; Meng, X.; Qian, K.; Ji, C.; Lu, M.; Du, Y.; Wang, J. Characterization and in vitro expression of arginine kinase gene in the invasive western flower thrips, Frankliniella occidentalis (2019), Comp. Biochem. Physiol. B, 229, 51-57 .
[Huang 2020] Huang, Y.; Wu, D.; Li, Y.; Chen, Q.; Zhao, Y. Characterization and expression of arginine kinase 2 from Macrobrachium nipponense in response to salinity stress (2020), Dev. Comp. Immunol., 113, 103804 .
[Sakthivel 2019] Sakthivel, S.; Habeeb, S.K.M.; Raman, C. Screening of broad spectrum natural pesticides against conserved target arginine kinase in cotton pests by molecular modeling (2019), J. Biomol. Struct. Dyn., 37, 1022-1042 .
[Bozzato 2020] Bozzato, A.; Romoli, O.; Polo, D.; Baggio, F.; Mazzotta, G.; Triolo, G.; Myers, M.; Sandrelli, F. Arginine kinase interacts with 2MIT and is involved in Drosophila melanogaster short-term memory (2020), J. Insect Physiol., 127, 104118 .
[Rao 2020] Rao, Z.; Kim, S.Y.; Li, X.; Kim, D.S.; Kim, Y.J.; Park, J.H. Insight into structural aspects of histidine 284 of Daphnia magna arginine kinase (2020), Mol. Cells, 43, 784-792 .
[Adeyemi 2020] Adeyemi, O.S.; Arowolo, A.T.; Hetta, H.F.; Al-Rejaie, S.; Rotimi, D.; Batiha, G.E. Apoferritin and apoferritin-capped metal nanoparticles inhibit arginine kinase of Trypanosoma brucei (2020), Molecules, 25, 3432 .
[Laino 2017] Laino, A.; Lopez-Zavala, A.A.; Garcia-Orozco, K.D.; Carrasco-Miranda, J.S.; Santana, M.; Stojanoff, V.; Sotelo-Mundo, R.R.; Garcia, C.F. Biochemical and structural characterization of a novel arginine kinase from the spider Polybetes pythagoricus (2017), PeerJ, 5, e3787 .
[Matsuo 2017] Matsuo, T.; Yano, D.; Uda, K.; Iwasaki, N.; Suzuki, T. Arginine kinases from the precious corals Corallium rubrum and Paracorallium japonicum presence of two distinct arginine kinase gene lineages in Cnidarians (2017), Protein J., 36, 502-512 .
[Yano 2018] Yano, D.; Suzuki, T. Kinetic analyses of the substrate inhibition of Paramecium arginine kinase (2018), Protein J., 37, 581-588 .